Operon: murAB to glpX operon
Species: Bacillus subtilis 168
Database: SubtiWiki

Genes in order:
1. murAB (BSU_37100): UDP-N-acetylglucosamine 1-carboxyvinyltransferase
2. glpX (BSU_37090): class II fructose-1,6-bisphosphatase
